CRACDL
Organism: Homo sapiens
Identifier: Q6NV74
Protein name: CRACD-like protein

Regulation collected from pathway and interaction resources:
AR (Androgen receptor) regulates transcription of CRACDL [HTRIdb; PMID 20610535]